MNXR123883: sorbose dehydrogenase

Reaction: a reduced two electron carrier + 5-dehydro-D-fructose = keto-L-sorbose + Acceptor
Not balanced or not checked.
Compounds:
- a reduced two electron carrier (MNXM36; metacycM:Donor-H2), H4*, charge 0, SMILES [H][*]([H])([H])[H]
- 5-dehydro-D-fructose (MNXM855; chebi:17011), C6H10O6, charge 0, SMILES O=C(CO)[C@@H](O)[C@H](O)C(=O)CO
- keto-L-sorbose (MNXM59041; chebi:13172), C6H12O6, charge 0, SMILES O=C(CO)[C@@H](O)[C@H](O)[C@@H](O)CO
- Acceptor (MNXM8975; keggC:C00028)
EC numbers: 1.1.99.12 (sorbose dehydrogenase)

The same reaction in each source database:
- MetaCyc SORBOSE-DEHYDROGENASE-RXN: keto-L-sorbose + an oxidized electron carrier = 5-dehydro-D-fructose + a reduced two electron carrier
- ModelSEED rxn48454: Acceptor + keto-L-sorbose = 5-Dehydro-D-fructose + Donor-H2
